Organism: Homo sapiens
Type: enzyme
EC: 2.4.1.244
Location: Single-pass type II membrane protein; Golgi apparatus; Golgi stack membrane
General function: Involved in transferase activity, transferring hexosyl groups
Specific function: Transfers N-acetylgalactosamine (GalNAc) from UDP-GalNAc to N-acetylglucosamine-beta-benzyl with a beta-1,4-linkage to form N,N'-diacetyllactosediamine, GalNAc-beta-1,4-GlcNAc structures in N-linked glycans and probably O-linked glycans.
Domains: CHGN (PF05679)

Reactions
UDP-N-acetyl-alpha-D-galactosamine + N-acetyl-beta-D-glucosaminyl group = Uridine 5'-diphosphate + N-acetyl-beta-D-galactosaminyl-(1->4)-N-acetyl-beta-D-glucosaminyl group (experimental data)
UDP-N-acetyl-D-galactosamine+ = UDP+ (experimental data; R07610)
UDP-N-acetyl-D-galactosamine+ = UDP+ (experimental data; R07611)

Associated metabolites
Uridine diphosphate-N-acetylgalactosamine; N-Acetylgalactosamine; UDP-N-acetyl-alpha-D-galactosamine; Uridine 5'-diphosphate

Gene Ontology
Cellular component: Golgi cisterna membrane; integral to membrane
Component: cell part; membrane; organelle membrane; golgi cisterna membrane; golgi membrane
Function: catalytic activity; transferase activity; transferase activity, transferring glycosyl groups; transferase activity, transferring hexosyl groups
Molecular function: N-acetyl-beta-glucosaminyl-glycoprotein 4-beta-N-acetylgalactosaminyltransferase activity; acetylgalactosaminyltransferase activity

References
PMID 14702039, PMID 15044014

Protein: N-acetyl-beta-glucosaminyl-glycoprotein 4-beta-N-acetylgalactosaminyltransferase 1 (gene B4GALNT4, UniProt Q76KP1, HMDBP09173, locus 11p15.5); also called Beta-1,4-N-acetylgalactosaminyltransferase IV, Beta4GalNAc-T4, Beta4GalNAcT4, NGalNAc-T1